A compound

Properties
Formula: C60H86O19
Exact mass: 1110.5763
Mol weight: 1111.31

Classification
Natural toxins > Marine biotoxins > Ciguatera fish poisoning; CFP > Cyclic polyethers

Name of this compound: Ciguatoxin I
KEGG compound C16762
Also called: CTX

Cross-references
CAS: 11050-21-8
PubChem: 96023286
ChEBI: 36467
NIKKAJI: J1.866.175F
